FMN-N(5)-peroxide (cpd39498) in ModelSEED biochemistry

formula C17H21N4O11P, charge -2; SMILES Cc1cc2c(cc1C)N(OO)c1c([nH]c(=O)[nH]c1=O)N2C[C@H](O)[C@H](O)[C@H](O)COP(=O)([O-])[O-]; InChIKey SMYOLUWJGSPWQL-SCRDCRAPSA-L

Synonyms: FMN-N5-peroxide; flavin mononucleotide N5-peroxide; riboflavin 5'-phosphate N5-peroxide

MetaCyc CPD-24463; ChEBI 176498

Formed in:
- O2 + FMNH2 => FMN-N(5)-peroxide (rxn56412)
Consumed in:
- DBTO2 + FMN-N(5)-peroxide <=> H+ + 2'-Hydroxybiphenyl-2-sulfinate + FMN-N(5)-oxide (rxn49281)
- Uracil + FMN-N(5)-peroxide <=> H+ + Ureidoacrylate + FMN-N(5)-oxide (rxn55243)
- Thymine + FMN-N(5)-peroxide <=> H+ + (Z)-2-methylureidoacrylate + FMN-N(5)-oxide (rxn55244)